Organism: Homo sapiens
Source: DisGeNet, disease

Members (99):
1. ABAT, ABCC2, ACAT1, ACHE, ADORA2A, ADRA1B, AGT, ALAD, ALPL, APEX1, APOE, ATP7A, BCHE, BDNF, CAT, CCK, CDKL5, CHAT, CHRM1, CHRNA3, CHRNA4, CHRNA5, CHRNA7, CHRNB4, CLU, CNNM2, CNR1, CRH, CYP11A1, DRD1, DRD2, DRD3, FAAH, FGF2, FOS, FOXG1, GABRA5, GAD2, GAMT, GHRL, GNB3, GRIK1, HCN1, HTR1A, HTR1B, IDH2, IFNB1, IL1B, IL6, IMPA1
2. INS, KCNA2, KCNJ11, KCNQ2, LEP, LETM1, MECP2, MIB1, MPDZ, MT3, NGF, NGFR, NOS1, NOS2, NPY, NRP2, OPRK1, OPRM1, OXT, PAM, PDYN, PIGM, PLPPR1, PNKP, POLG, POMC, PRKCD, PTGS2, PVALB, RBFOX1, REST, SIGMAR1, SLC12A5, SLC17A7, SLC1A1, SLC2A1, SLC30A1, SLC6A1, SLC6A2, SLC8A1, SLC8A3, SOD2, SST, SSTR2, SYN2, TCF4, TRH, TSC1, TSC2

Category: Single Seizure